Organism: Brachyspira hyodysenteriae (strain ATCC 49526 / WA1)

Sub-pathway: pyruvate from D-glyceraldehyde 3-phosphate
Step 3 of 5: 2,3-bisphosphoglycerate-dependent phosphoglycerate mutase, gene gpmA (BHWA1_01885), UniProt C0QV47, EC 5.4.2.11
  (2R)-2-phosphoglycerate = (2R)-3-phosphoglycerate [RHEA:15901]
  Evidence for the pathway: by sequence model

Pathway: glycolysis (carbohydrate degradation) in Brachyspira hyodysenteriae (strain ATCC 49526 / WA1).
